Enzyme: GRK5
Organism: Bos taurus
Source: iPTMnet
Note: the organism is that of the substrates

Substrates (phosphorylation sites) (1):
- GRK5 (G protein-coupled receptor kinase 5): S484 (UniProt); T485 (UniProt); PMID 8120045
